Organism: Saccharomyces cerevisiae S288C
EC: 3.1.3.16
General function: tRNA splicing, via endonucleolytic cleavage and ligation
Specific function: It has a serine and a weak tyrosine phosphatase activity with ratios of serine to tyrosine phosphatase activity as high as 200:1. It is essential for growth or germination at 37 degrees Celsius. May have a role in the heat shock response. Involved in tRNA splicing and cell separation.

## Pathways
Stress-activated signalling pathways: high osmolarity test 1 (PW002773)

## Gene Ontology
Function: cytoplasm; protein serine/threonine phosphatase activity; protein dephosphorylation; inactivation of MAPK activity involved in osmosensory signaling pathway; mitochondrion inheritance; tRNA splicing, via endonucleolytic cleavage and ligation; metal ion binding; pheromone-dependent signal transduction involved in conjugation with cellular fusion; nucleus

Protein: Protein phosphatase 2C homolog 1 (PTC1, YDL006W, UniProt P35182); also called PP2C-1